Pathway12926 (SBML model, repository BIOIN401/Project14-T2PW)

Organism: Arabidopsis thaliana

Compartments: Arabidopsis thaliana, Cell, Plant-Type Vacuole; Arabidopsis thaliana, Cell, Cytosol; Arabidopsis thaliana, Cell, Mitochondrial Inner Membrane; Arabidopsis thaliana

Species
- Water: symbol Compound1420; in Arabidopsis thaliana, Cell, Plant-Type Vacuole; initial 1; HMDB HMDB0002111; KEGG C00001; PubChem 962; CHEBI:15377; cas 7732-18-5
- Hydrogen Ion: symbol Compound40034; in Arabidopsis thaliana, Cell, Plant-Type Vacuole; initial 1; HMDB HMDB0059597; KEGG C00080; PubChem 1038; CHEBI:15378
- Triglyceride: symbol ElementCollection309; in Arabidopsis thaliana, Cell, Plant-Type Vacuole; initial 1
- 1,2-Diglyceride: symbol ElementCollection310; in Arabidopsis thaliana, Cell, Plant-Type Vacuole; initial 1; CHEBI:49172
- Fatty Acid: symbol ElementCollection25; in Arabidopsis thaliana, Cell, Plant-Type Vacuole; initial 1; CHEBI:35366
- Triacylglycerol lipase [Arabidopsis thaliana, Cell, Plant-Type Vacuole]: symbol ProteinComplex5479; initial 1; UniProt Q9LZA6 SDP1
- Triacylglycerol lipase [Arabidopsis thaliana, Cell, Plant-Type Vacuole]: symbol Protein11601; initial 1; UniProt Q9LZA6 SDP1
- 2-Acylglycerol: symbol ElementCollection311; in Arabidopsis thaliana, Cell, Cytosol; initial 1
- Diglyceride lipase: symbol ProteinComplex5480; in Arabidopsis thaliana, Cell, Cytosol; initial 1; UniProt Unknown
- Unknown: symbol Protein9659; in Arabidopsis thaliana, Cell, Cytosol; initial 1; UniProt Unknown
- 1-Monoacylglycerol: symbol ElementCollection312; in Arabidopsis thaliana, Cell, Cytosol; initial 1; CHEBI:35759
- Glycerol: symbol Compound85; in Arabidopsis thaliana, Cell, Cytosol; initial 1; HMDB HMDB0000131; KEGG C00116; PubChem 753; CHEBI:17522; cas 56-81-5
- Acylhydrolase [Arabidopsis thaliana, Cell, Cytosol]: symbol ProteinComplex5481; initial 1; UniProt O49523 DSEL
- Acylhydrolase [Arabidopsis thaliana, Cell, Cytosol]: symbol Protein11603; initial 1; UniProt O49523 DSEL
- Adenosine triphosphate: symbol Compound414; in Arabidopsis thaliana, Cell, Cytosol; initial 1; HMDB HMDB0000538; KEGG C00002; PubChem 5957; CHEBI:15422; cas 56-65-5
- Glycerol 3-phosphate: symbol Compound81; in Arabidopsis thaliana, Cell, Cytosol; initial 1; HMDB HMDB0000126; KEGG C00093; PubChem 439162; CHEBI:15978; cas 17989-41-2
- Adenosine diphosphate: symbol Compound1034; in Arabidopsis thaliana, Cell, Cytosol; initial 1; HMDB HMDB0001341; KEGG C00008; PubChem 6022; CHEBI:16761; cas 58-64-0
- Glycerol kinase [Arabidopsis thaliana, Cell, Cytosol]: symbol ProteinComplex5482; initial 1; UniProt Q9M8L4 GLPK
- Glycerol kinase [Arabidopsis thaliana, Cell, Cytosol]: symbol Protein11604; initial 1; UniProt Q9M8L4 GLPK
- Glycerone phosphate: symbol Compound42631; in Arabidopsis thaliana, Cell, Mitochondrial Inner Membrane; initial 1
- an electron-transfer quinone: symbol ElementCollection231; in Arabidopsis thaliana, Cell, Mitochondrial Inner Membrane; initial 1
- electron-transfer quinol: symbol ElementCollection232; in Arabidopsis thaliana, Cell, Mitochondrial Inner Membrane; initial 1
- Glycerol-3-phosphate dehydrogenase [Arabidopsis thaliana, Cell, Mitochondrial Inner Membrane]: symbol ProteinComplex5483; initial 1; UniProt Q9SS48 SDP6
- Glycerol-3-phosphate dehydrogenase [Arabidopsis thaliana, Cell, Mitochondrial Inner Membrane]: symbol Protein11605; initial 1; UniProt Q9SS48 SDP6
- Glycerol 3-phosphate transporter: symbol ProteinComplex5484; in Arabidopsis thaliana, Cell, Mitochondrial Inner Membrane; initial 1; UniProt Unknown

Reactions
1. Triglyceride + Water → 1,2-Diglyceride + Fatty Acid + Hydrogen Ion (biochemical reaction): Water + Triglyceride => Hydrogen Ion + 1,2-Diglyceride + Fatty Acid
   enzymatic catalyst: Triacylglycerol lipase [Arabidopsis thaliana, Cell, Plant-Type Vacuole] (ProteinComplex5479)
2. 1,2-Diglyceride + Water → 2-Acylglycerol + Fatty Acid + Hydrogen Ion (biochemical reaction): Water + 1,2-Diglyceride => Hydrogen Ion + 2-Acylglycerol + Fatty Acid
   enzymatic catalyst: Diglyceride lipase
3. 2-Acylglycerol → 1-Monoacylglycerol (biochemical reaction): 2-Acylglycerol => 1-Monoacylglycerol
4. 1-Monoacylglycerol + Water → Fatty Acid + Glycerol + Hydrogen Ion (biochemical reaction): Water + 1-Monoacylglycerol => Glycerol + Hydrogen Ion + Fatty Acid
   enzymatic catalyst: Acylhydrolase [Arabidopsis thaliana, Cell, Cytosol] (ProteinComplex5481)
5. Adenosine triphosphate + Glycerol ↔ Adenosine diphosphate + Glycerol 3-phosphate + Hydrogen Ion (biochemical reaction): Glycerol + Adenosine triphosphate <=> Glycerol 3-phosphate + Hydrogen Ion + Adenosine diphosphate
   enzymatic catalyst: Glycerol kinase [Arabidopsis thaliana, Cell, Cytosol] (ProteinComplex5482)
6. Glycerol 3-phosphate + an electron-transfer quinone → Glycerone phosphate + electron-transfer quinol (biochemical reaction): Glycerol 3-phosphate + an electron-transfer quinone => Glycerone phosphate + electron-transfer quinol
   enzymatic catalyst: Glycerol-3-phosphate dehydrogenase [Arabidopsis thaliana, Cell, Mitochondrial Inner Membrane] (ProteinComplex5483)
7. Glycerol 3-phosphate (→) Transport: Arabidopsis thaliana, Cell, Cytosol to Arabidopsis thaliana, Cell, Mitochondrial Inner Membrane (transport): Glycerol 3-phosphate => Glycerol 3-phosphate
   modifier: Glycerol 3-phosphate transporter
8. Diacylglycerol and Triacylglycerol Biosynthesis: (nothing) => Triglyceride